A KEGG ortholog group

Functional classification:
* KEGG Orthology (KO) > Brite Hierarchies > Protein families: genetic information processing > Membrane trafficking
* Membrane trafficking > Endoplasmic reticulum (ER) - Golgi transport > Others > Others

The ortholog described above: insulin-induced protein
KEGG ortholog K26681
Symbol: INSIG

Genes in model organisms:
* Homo sapiens (human): INSIG1, INSIG2
* Mus musculus (house mouse): Insig1, Insig2
* Saccharomyces cerevisiae (budding yeast): NSG1, NSG2
* Rattus norvegicus (rat): 120102490, Insig2, Insig1
* Danio rerio (zebrafish): insig1, insig2
* Schizosaccharomyces pombe (fission yeast): ins1

Cross-references:
* GO: 0008142 0140311
* TC: 9.B.418.1

References:
* Peng Y et al. Cloning, human chromosomal assignment, and adipose and hepatic expression of the CL-6/INSIG1 gene. Genomics 43:278-84 (1997) PMID:9268630
* Yabe D et al. Insig-2, a second endoplasmic reticulum protein that binds SCAP and blocks export of sterol regulatory element-binding proteins. Proc Natl Acad Sci U S A 99:12753-8 (2002) PMID:12242332
